Reaction: apo-triglucosyl-salmochelin esterase
KEGG reaction R12474

[Equation]
Triglucosyl-enterobactin + H2O <=> Triglucosyl-(2,3-dihydroxybenzoylserine)3

[Compounds]
- H2O (C00001, H2O)
- Triglucosyl-enterobactin (C22182, C48H57N3O30)
- Triglucosyl-(2,3-dihydroxybenzoylserine)3 (C22186, C48H59N3O31)

[Enzymes]
- apo-salmochelin esterase (EC 3.1.1.107)

[Cross-references]
- RHEA: 60423
